# Zinc fingers U11-48K-like CHHC-type
Organism: Homo sapiens
Source: HGNC, mainclass

Members (4):
- GTSF1, GTSF1L, SNRNP48, TRMT13